Caption: Synthesis pathway for the preparation of TAL3PYR.
Paper: Novel Tripodal Polyamine Tris-Pyrene: DNA/RNA Binding and Photodynamic Antiproliferative Activity. Marta Jurković, et al. Pharmaceutics. 2023 Sep;15(9):2197. PMC10536304, S2
Pathway figure: Novel Tripodal Polyamine Tris-Pyrene: DNA/RNA Binding and Photodynamic Antiproliferative Activity
